Tissue factor (coagulation factor III): a potential double-edge molecule to be targeted and re-targeted toward cancer
Tissue factor (coagulation factor III): a potential double-edge molecule to be targeted and re-targeted toward cancer. Seyed Esmaeil Ahmadi, et al. Biomark Res. 2023;11:60. PMC10242999, F2

A Integrins: The binding of TF-FVIIa to integrin leads turning to a high-affinity condition for these molecules. This complex formation is independent of TF-FVIIa potency for cleaving PAR. B Ephs: TF-FVIIa binary complex can cleave both Eph B 2/ A 2 proteolytically; then, signal transduction is induced by ephrins. C JAK-STAT Proteolytic activity of FVIIa causes initiating of apoptosis-related signaling events such as activation of PI3K, Akt, by STAT5 phosphorylation. D 1-Function of the MAP Kinase and PI3K-PKB pathways due to the TF-FVIIa interaction through activating specific transcription factors in the nucleus leads to the gene expression and translation of the synthesized m RNA. D 2-The signaling pathway is activated by a binary complex that consists SRC-like family, PI3K, PKB, and Rac stimulation conducts cytoskeletal rearrangement

Automatic matches of the figure's words to Homo sapiens gene names (unchecked): JAK2, TF, CDC42, SRC
